THI4-mediated synthesis of the thiamin thiazole precursors and their possible relationship to MVT
Parts-Prospecting for a High-Efficiency Thiamin Thiazole Biosynthesis Pathway. Jiayi Sun, et al. Plant Physiol. 2019 Mar;179(3):958-968. PMC6393793, Figure 1

THI4-mediated synthesis of the thiamin thiazole precursors and their possible relationship to MVT. A, In the plant thiazole synthesis pathway, THI4 forms the adenylated thiazole precursor ADT from NAD+, Gly, and a sulfur atom stripped from an active-site Cys residue, which is changed to dehydro-Ala (DHAla). The inactive DHAla form of THI4 is degraded. ADT is cleaved to give cThz-P, the direct precursor of thiamin. MVT could theoretically be derived from ADT or cThz-P by decarboxylation and elimination of ADP or phosphate, respectively (hypothetical reactions shown in blue). B, In thiazole synthesis in Methanococci, sulfide (as HS-) serves as the sulfur donor, and the THI4 enzyme is not inactivated in the reaction. The pathway is otherwise the same as in plants. C, Partial sequence alignment showing the active site Cys in Arabidopsis THI4 and its replacement by His in Methanococcus jannaschii THI4.
